naringenin biosynthesis (engineered)

Organisms with evidence: Rhodotorula glutinis, Arabidopsis thaliana, Petunia x hybrida, Rhodopseudomonas palustris CGA009, Hypericum calycinum, Lithospermum erythrorhizon, Sphingomonas sp. SYK6, Petroselinum crispum, Humulus lupulus, Rubus idaeus, Cannabis sativa, Medicago sativa, Oryza sativa, Zea mays
Source: MetaCyc

Steps:
1. L-tyrosine => 4-coumarate + ammonium (EC 4.3.1.23, 4.3.1.25; RXN-9697)
   enzyme: tyrosine ammonia-lyase [Rhodotorula glutinis], encoded by PAL (Q2VMT1); cofactors: 3,5-dihydro-5-methylidene-4H-imidazol-4-one
2. 4-coumarate + coenzyme A + ATP => (E)-4-coumaroyl-CoA + AMP + diphosphate (EC 6.2.1.12; 4-COUMARATE--COA-LIGASE-RXN)
   enzyme: 4-coumarate coenzyme A ligase [Arabidopsis thaliana], encoded by 4CL2 (At3g21240), 4CL1 (At1g51680), 4CL3 (At1g65060), 4CL5
   enzyme: 4-coumarate:CoA ligase [Petunia x hybrida], encoded by CNL (I3PB36); located in peroxisome
   enzyme: 4-coumarate-CoA ligase [Rhodopseudomonas palustris], encoded by couB (Q6N8W6); cofactors: Mg2+
   enzyme: 4-coumarate:CoA ligase [Hypericum calycinum], encoded by CNL (J9ZU73); activated by Mg2+, K+; located in peroxisome
   enzyme: 4-coumarate coenzyme A ligase [Lithospermum erythrorhizon], encoded by LE4CL-1 (Q42879); activated by Mg2+ (allosteric); located in cytosol
   enzyme: 4-coumaroyl-CoA synthetase [Sphingomonas sp. SYK6], encoded by ferA (Q8RR27)
   enzyme: 4-coumarate coenzyme A ligase, gene not recorded
   enzyme: 4-coumarate--CoA ligase [Petroselinum crispum], encoded by 4CL2 (P14913); cofactors: Mg2+
   enzyme: 4-coumarate coenzyme A ligase, gene not recorded; cofactors: Mg2+
3. 3 H+ + (E)-4-coumaroyl-CoA + 3 malonyl-CoA => naringenin chalcone + 3 CO2 + 4 coenzyme A (EC 2.3.1.74; NARINGENIN-CHALCONE-SYNTHASE-RXN)
   enzyme: naringenin chalcone synthase [Arabidopsis thaliana], encoded by CHS (At5g13930)
   enzyme: chalcone synthase, gene not recorded
   enzyme: malonyl-CoA:4-coumaroyl-CoA malonyltransferase (cyclizing) [Humulus lupulus], encoded by CHS (Q9FEY5)
   enzyme: malonyl-CoA:4-coumaroyl-CoA malonyltransferase (cyclizing) [Rubus idaeus], encoded by PKS1 (Q9AU11)
   enzyme: aromatic polyketide synthase [Rubus idaeus], encoded by PKS3 (Q9AU09)
   enzyme: chalcone synthase [Cannabis sativa], encoded by PKS (Q8RVK9)
   enzyme: naringenin-chalcone synthase [Petunia x hybrida], encoded by CHS-A (Q43040)
4. naringenin chalcone => (2S)-naringenin (EC 5.5.1.6; APIGNAR-RXN)
   enzyme: chalcone isomerase, gene not recorded
   enzyme: chalcone isomerase [Medicago sativa], encoded by CHI1 (P28012)
   enzyme: Naringenin chalcone isomerase [Arabidopsis thaliana], encoded by AT5g66220, AT3g55120
   enzyme: Naringenin chalcone isomerase [Oryza sativa], encoded by OJ1754_E06.14
   enzyme: Naringenin chalcone isomerase [Zea mays], encoded by CHI_MAIZE

Genes (19): PAL, 4CL2, CNL, couB, 4CL1, LE4CL-1, ferA, 4CL3, 4CL5, CHS, PKS1, PKS3, PKS, CHS-A, CHI1, AT5g66220, AT3g55120, OJ1754_E06.14, CHI_MAIZE

Identifier: PWY-7397
Pathway class: Flavonoid Biosynthesis
Expected taxonomic range: Fungi; Viridiplantae
Expected taxonomic range: Fungi; Viridiplantae
